Organism: Lysinibacillus sphaericus (strain C3-41)

Sub-pathway: L-leucine from 3-methyl-2-oxobutanoate
Step 1 of 4: 2-isopropylmalate synthase, gene leuA (Bsph_3386), UniProt B1HR98, EC 2.3.3.13
  3-methyl-2-oxobutanoate + acetyl-CoA + H2O = (2S)-2-isopropylmalate + CoA + H(+) [RHEA:21524]
  Cofactors: Mn(2+)
  Location: Cytoplasm
  Function: Catalyzes the condensation of the acetyl group of acetyl-CoA with 3-methyl-2-oxobutanoate (2-ketoisovalerate) to form 3-carboxy-3-hydroxy-4-methylpentanoate (2-isopropylmalate).
  Evidence for the pathway: by sequence model
Step 2 of 4: 3-isopropylmalate dehydratase large subunit, gene leuC (Bsph_3384), UniProt B1HR96, EC 4.2.1.33
  (2R,3S)-3-isopropylmalate = (2S)-2-isopropylmalate [RHEA:32287]
  Cofactors: [4Fe-4S] cluster
  Function: Catalyzes the isomerization between 2-isopropylmalate and 3-isopropylmalate, via the formation of 2-isopropylmaleate.
  Evidence for the pathway: by sequence model

Pathway: L-leucine biosynthesis (amino-acid biosynthesis) in Lysinibacillus sphaericus (strain C3-41).
